Organism: Homo sapiens
Source: HGNC, mainclass

Members (2):
- PTGS1, PTGS2

Category: Prostaglandin-endoperoxide synthase family